4-formylbenzenesulfonate dehydrogenase
KEGG ortholog K19630
Symbol: tsaC1
EC: 1.2.1.62

Reactions catalysed:
- 4-Sulfobenzaldehyde + NAD+ + H2O <=> 4-Sulfobenzoate + NADH + H+ (R05272)

Pathways:
- Toluene degradation (map00623)
- Microbial metabolism in diverse environments (map01120)

Functional classification:
- Enzymes > 1. Oxidoreductases > 1.2  Acting on the aldehyde or oxo group of donors > 1.2.1  With NAD+ or NADP+ as acceptor > 1.2.1.62  4-formylbenzenesulfonate dehydrogenase

Cross-references:
- GO: 0018482

References:
- Junker F et al. Degradative pathways for p-toluenecarboxylate and p-toluenesulfonate and their multicomponent oxygenases in Comamonas testosteroni strains PSB-4 and T-2. Microbiology 142 ( Pt 9):2419-27 (1996) PMID:8828208
